Recurrent ZNF83-E293V Mutation Promotes Bladder Cancer Progression through the NFKB Pathway via Transcriptional Dysregulation of S100A8
Recurrent ZNF83-E293V Mutation Promotes Bladder Cancer Progression through the NF-κB Pathway via Transcriptional Dysregulation of S100A8. Zhao J. Lyu, et al. Mol Ther. 2021 Jan 6;29(1):275-290. PMC7791007, GA1

Figure

Possible Homo sapiens genes, matched automatically to the figure's text: AGER, MOK, RELA, SYT1, GORASP1, WNK1, MMUT, ZNF83, TLR4
